Pathway figure: Reverse cholesterol transport pathway and intravascular remodeling of lipoprotein particles during the postprandial phase
Paper: Reduced Reverse Cholesterol Transport Efficacy in Healthy Men with Undesirable Postprandial Triglyceride Response. Alexandre Motte, et al. Biomolecules. 2020 May;10(5):810. PMC7277968, F7
Text mining of the figure suggests these Homo sapiens genes: TG, LPL, HDL3, ABCA1

Caption: Schematic representation of the reverse cholesterol transport pathway and intravascular remodeling of lipoprotein particles during the postprandial phase. Large arrows indicate steps of the reverse cholesterol transport pathway that are enhanced (red arrow), reduced (blue arrow) or unchanged (green arrow) in normolipidemic male subjects exhibiting an undesirable postprandial TG response (GHigh) compared to those displaying a desirable postprandial TG response (GLow).
